RAB3GAP1 (RAB3 GTPase activating protein subunit 1 (catalytic))
Signalling relations curated in SPIKE. Organism: Homo sapiens.

- Interacts with: MAP1LC3A [PMID 20562859]; MAGEA6 (Y2H) [PMID 17145710, 17353931]; GABARAPL1 [PMID 20562859]; PTP4A3 (Y2H) [PMID 17145710, 17353931]; GSTK1 (Y2H) [PMID 17145710, 17353931]